References for The Retromer-dependent Vacuolar Protein Sorting (R-VPS) Family (TC 9.A.63)

Alfadhel, M., S. Albahkali, A. Almuaysib, and B.M. Alrfaei. (2018). The SORCS3 gene is mutated in brothers with infantile spasms and intellectual disability. Discov Med 26: 147-153.
Arlt, H., F. Reggiori, and C. Ungermann. (2015). Retromer and the dynamin Vps1 cooperate in the retrieval of transmembrane proteins from vacuoles. J Cell Sci 128: 645-655.
Bogan, J.S. (2012). Regulation of glucose transporter translocation in health and diabetes. Annu. Rev. Biochem. 81: 507-532.
Chandra, M., A.K. Kendall, and L.P. Jackson. (2020). Unveiling the cryo-EM structure of retromer. Biochem Soc Trans 48: 2261-2272.
Chen, Q., M. Sun, X. Han, H. Xu, and Y. Liu. (2023). Structural determinants specific for retromer protein sorting nexin 5 in regulating subcellular retrograde membrane trafficking. J Biomed Res 37: 492-506.
Coutinho, M.F., M.J. Prata, and S. Alves. (2012). A shortcut to the lysosome: the mannose-6-phosphate-independent pathway. Mol Genet Metab 107: 257-266.
Dibbens, L., M. Schwake, P. Saftig, and G. Rubboli. (2016). SCARB2/LIMP2 deficiency in action myoclonus-renal failure syndrome. Epileptic Disord 18: 63-72.
Feyder, S., J.O. De Craene, S. Bär, D.L. Bertazzi, and S. Friant. (2015). Membrane trafficking in the yeast Saccharomyces cerevisiae model. Int J Mol Sci 16: 1509-1525.
Follett, J., A. Bugarcic, B.M. Collins, and R.D. Teasdale. (2017). Retromer''s Role in Endosomal Trafficking and Impaired Function in Neurodegenerative Diseases. Curr. Protein. Pept. Sci. 18: 687-701.
Gopaldass, N., K.E. Chen, B. Collins, and A. Mayer. (2024). Assembly and fission of tubular carriers mediating protein sorting in endosomes. Nat Rev Mol. Cell Biol. 25: 765-783.
Guile, M.D., A. Jain, K.A. Anderson, and C.F. Clarke. (2023). New Insights on the Uptake and Trafficking of Coenzyme Q. Antioxidants (Basel) 12:.
Hu, Y. and F. Reggiori. (2023). The yeast dynamin-like GTPase Vps1 mediates Atg9 transport to the phagophore assembly site in. Autophagy Rep 2: 2247309.
Huang, G., D. Buckler-Pena, T. Nauta, M. Singh, A. Asmar, J. Shi, J.Y. Kim, and K.V. Kandror. (2013). Insulin responsiveness of glucose transporter 4 in 3T3-L1 cells depends on the presence of sortilin. Mol. Biol. Cell 24: 3115-3122.
Jimenez-Orgaz, A., A. Kvainickas, H. Nägele, J. Denner, S. Eimer, J. Dengjel, and F. Steinberg. (2017). Control of RAB7 activity and localization through the retromer-TBC1D5 complex enables RAB7-dependent mitophagy. EMBO. J. [Epub: Ahead of Print]
Karsten, V., R.S. Hegde, A.P. Sinai, M. Yang, and K.A. Joiner. (2004). Transmembrane domain modulates sorting of membrane proteins in Toxoplasma gondii. J. Biol. Chem. 279: 26052-26057.
Kvainickas, A., A.J. Orgaz, H. Nägele, B. Diedrich, K.J. Heesom, J. Dengjel, P.J. Cullen, and F. Steinberg. (2016). Retromer/WASH dependent sorting of nutrient transporters requires a multivalent interaction network with ANKRD50. J Cell Sci. [Epub: Ahead of Print]
Kvainickas, A., H. Nägele, W. Qi, L. Dokládal, A. Jimenez-Orgaz, L. Stehl, D. Gangurde, Q. Zhao, Z. Hu, J. Dengjel, C. De Virgilio, R. Baumeister, and F. Steinberg. (2019). Retromer and TBC1D5 maintain late endosomal RAB7 domains to enable amino acid-induced mTORC1 signaling. J. Cell Biol. 218: 3019-3038.
Liu, J.J. (2016). Retromer-Mediated Protein Sorting and Vesicular Trafficking. J Genet Genomics 43: 165-177.
McNally, K.E. and P.J. Cullen. (2018). Endosomal Retrieval of Cargo: Retromer Is Not Alone. Trends Cell Biol. [Epub: Ahead of Print]
Norris, A. and B.D. Grant. (2020). Endosomal microdomains: Formation and function. Curr. Opin. Cell Biol. 65: 86-95.
Paul, B., H.S. Kim, M.C. Kerr, W.M. Huston, R.D. Teasdale, and B.M. Collins. (2017). Structural basis for the hijacking of endosomal sorting nexin proteins by Chlamydia trachomatis. Elife 6:.
Rodriguez-Gallardo, S., K. Kurokawa, S. Sabido-Bozo, A. Cortes-Gomez, A. Ikeda, V. Zoni, A. Aguilera-Romero, A.M. Perez-Linero, S. Lopez, M. Waga, M. Araki, M. Nakano, H. Riezman, K. Funato, S. Vanni, A. Nakano, and M. Muñiz. (2020). Ceramide chain length-dependent protein sorting into selective endoplasmic reticulum exit sites. Sci Adv 6:.
Sangaré, L.O., T.D. Alayi, B. Westermann, A. Hovasse, F. Sindikubwabo, I. Callebaut, E. Werkmeister, F. Lafont, C. Slomianny, M.A. Hakimi, A. Van Dorsselaer, C. Schaeffer-Reiss, and S. Tomavo. (2016). Unconventional endosome-like compartment and retromer complex in Toxoplasma gondii govern parasite integrity and host infection. Nat Commun 7: 11191.
Schmitt, E., C. Paquet, M. Beauchemin, and R. Bertrand. (2004). Bcl-xES, a BH4- and BH2-containing antiapoptotic protein, delays Bax oligomer formation and binds Apaf-1, blocking procaspase-9 activation. Oncogene 23: 3915-3931.
Starble, R. and N.J. Pokrywka. (2018). The retromer subunit Vps26 mediates Notch signaling during Drosophila oogenesis. Mech Dev 149: 1-8.
Suzuki, S.W. and S.D. Emr. (2018). Retrograde trafficking from the vacuole/lysosome membrane. Autophagy 14: 1654-1655.
Zigdon, H., A. Meshcheriakova, T. Farfel-Becker, G. Volpert, H. Sabanay, and A.H. Futerman. (2017). Altered lysosome distribution is an early neuropathological event in neurological forms of Gaucher disease. FEBS Lett. 591: 774-783.